Pathway figure: Graphical illustration of the proposed mode of FBXW5-induced regulation of intracellular signaling in gastric cancer
Paper: FBXW5 Promotes Tumorigenesis and Metastasis in Gastric Cancer via Activation of the FAK-Src Signaling Pathway. Mei Shi Yeo, et al. Cancers (Basel). 2019 Jun;11(6):836. PMC6627937, Figure 7
Possible Homo sapiens genes, matched automatically to the figure's text: FBXW5, RHOA, ROCK1, CDC42, SRC

Caption: A graphical illustration of the proposed mode of FBXW5-induced regulation of intracellular signaling in gastric cancer.
